Pathway figure: Cisd2 slows down liver aging and attenuates age‐related metabolic dysfunction in male mice
Paper: Cisd2 slows down liver aging and attenuates age‐related metabolic dysfunction in male mice. Yi‐Long Huang, et al. Aging Cell. 2021 Dec;20(12):e13523. PMC8672792, F6

Caption: Cisd2 slows down liver aging by maintaining metabolic homeostasis and attenuating age‐related pathological damage and its associated functional decline. (a) During natural aging, the protein level of Cisd2 is significantly decreased by about 50% in the aged livers of old mice, which was associated with dysregulated lipid metabolism and fatty liver disease. Elevated levels of ROS/RNS, increased lipid peroxidation, and a higher frequency of mitochondrial DNA deletion, as well as mitochondrial dysfunction thus form a vicious cycle. Various Nrf2‐mediated mechanisms are then activated to deal with the oxidative stress. This Nrf2 pathway is likely to be a compensatory effect that occurs in response to the elevated ROS/RNS levels. Subsequently, the vicious cycle of oxidative stress and mitochondrial dysfunction is likely to lead to metabolic stress, and the disruption of various important gene networks, including the Hnf4a pathway, which is crucial to hepatocyte function, as well as the activation of a range of inflammation responses, such as the IL‐6 pathway. Overall, these changes will accelerate the development of steatosis (fatty liver disease), NASH (fatty liver disease with inflammation), and fibrosis, thereby triggering liver aging. (b) In the Cisd2TG mice, a persistently high level of Cisd2 in the liver throughout the mouse lifetime appears to maintain a youthful transcriptomic profile, thus counteracting the age‐related structural damage and related functional decline
